MetaCyc pathway: dimethylsulfoniopropanoate biosynthesis III (algae)

5 reactions in ModelSEED biochemistry, ordered through shared intermediates.

1. rxn20668 | L-methionine:2-oxo-acid aminotransferase | L-Methionine + 2-Oxo-carboxylates <=> 4-methylthio 2-oxobutyrate + Amino-Acids-20 | EC 2.6.1.88
2. rxn25813 | RXN-9753.c | 4-methylthio 2-oxobutyrate + Donor-H2 <=> Acceptor + 2-hydroxy-4-methylthiobutanoate
3. rxn25814 | RXN-9754.c | 2-hydroxy-4-methylthiobutanoate + Methylated-methyl-acceptors <=> 4-dimethylsulfonio-2-hydroxybutyrate + Demethylated-methyl-acceptors
4. rxn25816 | RXN-9755.c | H2O + 4-dimethylsulfonio-2-hydroxybutyrate => CO2 + 4 H+ + DMSP
5. rxn43206 | unnamed reaction | H2O + 2 Acceptor + 4-dimethylsulfonio-2-hydroxybutyrate <=> CO2 + DMSP + 2 Donor-H2

Classes: Dimethylsulfoniopropanoate Biosynthesis; Organic Solute Biosynthesis; Metabolic Regulator Biosynthesis